Genome-wide reprogramming in the mouse germ line entails the base excision repair pathway
Genome-wide reprogramming in the mouse germ line entails the base excision repair pathway. Petra Hajkova, et al. Science. ;329(5987):10.1126/science.1187945. PMC3863715, F4

The appearance of ssDNA breaks involves the BER pathway components (APE1, XRCC1 and PARP1) in the process of DNA demethylation. Several molecular pathways can lead to the activation of BER in the course of DNA demethylation. 5mC could be subject to a chemical modification such as cytosine deamination although we did not detect expression of known candidate enzyme. Alternatively, 5mC may be converted to 5hmC by tet1 or other such enzymes that are expressed in PGCs, which would trigger a response from glycosylases. Alternatively, 5mC specific glycosylases, which have been identified in plants may have equivalents in mammals but none have yet been found. Note the temporal connections between DNA demethylation, appearance of ssDNA breaks and the activation of BER and the chromatin remodelling observed in PGCs.

Text mining of the figure suggests these Mus musculus genes: smc, H1, Parp1
